(3S)-hydroxy-(6Z)-dodecenoyl-CoA + NAD(+) = 3-oxo-(6Z)-dodecenoyl-CoA + NADH + H(+)
Rhea reaction RHEA:84419

Left side:
- (3S)-hydroxy-(6Z)-dodecenoyl-CoA [(3S,6Z)-3-hydroxydodecenoyl-CoA(4−)]: CHEBI:233836; formula C33H52N7O18P3S, charge -4; SMILES CCCCC/C=C\CC[C@H](O)CC(=O)SCCNC(=O)CCNC(=O)[C@H](O)C(C)(C)COP(=O)([O-])OP(=O)([O-])OC[C@H]1O[C@@H](n2cnc3c(N)ncnc32)[C@H](O)[C@@H]1OP(=O)([O-])[O-]
- NAD(+) [NAD(1−)]: CHEBI:57540; formula C21H26N7O14P2, charge -1; SMILES NC(=O)c1ccc[n+]([C@@H]2O[C@H](COP(=O)([O-])OP(=O)([O-])OC[C@H]3O[C@@H](n4cnc5c(N)ncnc54)[C@H](O)[C@@H]3O)[C@@H](O)[C@H]2O)c1
Right side:
- 3-oxo-(6Z)-dodecenoyl-CoA [3-oxo-(6Z)-dodecenoyl-CoA(4−)]: CHEBI:233837; formula C33H50N7O18P3S, charge -4; SMILES CCCCC/C=C\CCC(=O)CC(=O)SCCNC(=O)CCNC(=O)[C@H](O)C(C)(C)COP(=O)([O-])OP(=O)([O-])OC[C@H]1O[C@@H](n2cnc3c(N)ncnc32)[C@H](O)[C@@H]1OP(=O)([O-])[O-]
- NADH [NADH(2−)]: CHEBI:57945; formula C21H27N7O14P2, charge -2; SMILES NC(=O)C1=CN([C@@H]2O[C@H](COP(=O)([O-])OP(=O)([O-])OC[C@H]3O[C@@H](n4cnc5c(N)ncnc54)[C@H](O)[C@@H]3O)[C@@H](O)[C@H]2O)C=CC1
- H(+) [hydron]: CHEBI:15378; formula H, charge 1; SMILES [H+]
Reaction SMILES (left to right): CCCCC/C=C\CC[C@H](O)CC(=O)SCCNC(=O)CCNC(=O)[C@H](O)C(C)(C)COP(=O)([O-])OP(=O)([O-])OC[C@H]1O[C@@H](N2C=NC3=C2N=CN=C3N)[C@H](O)[C@@H]1OP(=O)([O-])[O-].NC(=O)C1=CC=C[N+]([C@@H]2O[C@H](COP(=O)([O-])OP(=O)([O-])OC[C@H]3O[C@@H](N4C=NC5=C4N=CN=C5N)[C@H](O)[C@@H]3O)[C@@H](O)[C@H]2O)=C1>>CCCCC/C=C\CCC(=O)CC(=O)SCCNC(=O)CCNC(=O)[C@H](O)C(C)(C)COP(=O)([O-])OP(=O)([O-])OC[C@H]1O[C@@H](N2C=NC3=C2N=CN=C3N)[C@H](O)[C@@H]1OP(=O)([O-])[O-].NC(=O)C1=CN([C@@H]2O[C@H](COP(=O)([O-])OP(=O)([O-])OC[C@H]3O[C@@H](N4C=NC5=C4N=CN=C5N)[C@H](O)[C@@H]3O)[C@@H](O)[C@H]2O)C=CC1.[H+]
Status: preliminary, chemically balanced.
Gene Ontology function: GO:0003857 (3S)-3-hydroxyacyl-CoA dehydrogenase (NAD+) activity
Comment: Inferred from experimental evidence in parent RHEA:78919.
Specific form of: a medium-chain (3S)-3-hydroxyacyl-CoA + NAD(+) = a medium-chain 3-oxoacyl-CoA + NADH + H(+) (RHEA:78919)

Enzymes curated in Swiss-Prot (4 proteins, 4 organisms):
- Homo sapiens (Human): HADHA, Trifunctional enzyme subunit alpha, mitochondrial (P40939; physiological direction left-to-right; curator inference; PMID:1550553, PMID:38372965, PMID:8163672, PMID:8651282)
- Mus musculus (Mouse): Hadha, Trifunctional enzyme subunit alpha, mitochondrial (Q8BMS1; physiological direction left-to-right; by similarity)
- Rattus norvegicus (Rat): Hadha, Trifunctional enzyme subunit alpha, mitochondrial (Q64428; physiological direction left-to-right; by similarity)
- Sus scrofa (Pig): HADHA, Trifunctional enzyme subunit alpha, mitochondrial (Q29554; physiological direction left-to-right; by similarity)

Literature: PMID:26474213
